MAPKAP1: pathway-derived functional interactions
Reactome functional interaction network. Organism: Homo sapiens.

- MAPKAP1 acts on [activation, catalysis] SGK1.
- MAPKAP1 acts on [activation] PRKCA.
- MAPKAP1 acts on and is inhibited (-) by [activation, catalysis, inhibition] AKT1.
- MAPKAP1 is acted on by [activation] GNA11, GNAQ, TSC1, TSC2.
- MAPKAP1 is functionally linked, without direction, to [same complex, shared input] RICTOR.
- MAPKAP1 is functionally linked, without direction, to [same complex] DEPTOR, MLST8, MTOR, PRR5.
- MAPKAP1 is inhibited by (-) [inhibition] THEM4, TRIB3.